An enzyme

[Reaction]
ent-copalyl diphosphate = ent-pimara-8(14),15-diene + diphosphate

[Reactions in KEGG]
ent-Copalyl diphosphate <=> ent-Pimara-8(14),15-diene + Diphosphate (R09121)

[Substrates]
ent-copalyl diphosphate

[Products]
ent-pimara-8(14),15-diene; diphosphate

[Pathways]
Diterpenoid biosynthesis (map00904)
Biosynthesis of secondary metabolites (map01110)

Name of this enzyme: ent-pimara-8(14),15-diene synthase
EC 4.2.3.30
Class: Lyases > Carbon-oxygen lyases > Acting on phosphates
Systematic name: ent-copalyl-diphosphate diphosphate-lyase [ent-pimara-8(14),15-diene-forming]
Also called: OsKS5

[Comment]
Unlike EC 4.2.3.29, ent-sandaracopimaradiene synthase, which can produce both ent-sandaracopimaradiene and ent-pimara-8(14),15-diene, this diterpene cyclase produces only ent-pimara-8(14),15-diene. ent-Pimara-8(14),15-diene is not a precursor in the biosynthesis of either gibberellins or phytoalexins.

[Orthologs]
ent-pimara-8(14),15-diene synthase (KSL5, K14038)

[History]
EC 4.2.3.30 created 2008

[References]
Kanno Y et al. Characterization of a rice gene family encoding type-A diterpene cyclases. Biosci Biotechnol Biochem 70:1702-10 (2006) PMID:16861806
